Automatic matches of the figure's words to Homo sapiens gene names (unchecked): GRB2, BRAF, RASA1, MAP3K8, PTEN, MDM2, MTOR

Caption: The receptor tyrosine kinase (RTK) signaling pathway is frequently hit by lentiviral vector (LV) integration. The RTK pathway is frequently activated in human and murine tumors by several mechanisms. Several of the common insertion site (CIS) genes identified in our model, such as Braf, Map3k8, Rasa1, and Pten, belong to the RTK pathway. The LV integration in these genes may collaborate with the genetic lesion of the Cdkn2a−/− mice to activate the RTK pathway and induce tumorigenesis. Genes of the RTK pathway that promote cellular proliferation and survival are indicated in red, whereas genes that promote cell cycle arrest and senescence are indicated in blue. The rounded rectangles highlight the pathways that are deficient in Cdkn2a−/− mice. Stars indicate the genes of the pathway that are CISs in our model.
Paper: Uncovering and Dissecting the Genotoxicity of Self-inactivating Lentiviral Vectors In Vivo. Daniela Cesana, et al. Mol Ther. 2014 Apr;22(4):774-785. PMC3982501, F4
Pathway figure: Receptor tyrosine kinase (RTK) signaling pathway is frequently hit by lentiviral vector (LV) integration
